MNXR143152: H2 mannosyltransferase, endoplasmic reticulum

Reaction: Dolichol phosphate, human uterine homolog (MNXM1107956) + 10 Dimannosyl-glucosaminyl-acylphosphatidylinositol (H3) (MNXM6251) = Dolichyl phosphate D-mannose (MNXM2667) + 10 G00146 (MNXM6329)
Not balanced or not checked.
Compounds:
- Dolichol phosphate, human uterine homolog (MNXM1107956; biggM:dolp_U), C25H43O4P, charge -2, SMILES CC(C)=CCC/C(C)=C/CC/C(C)=C/CC/C(C)=C\CCC(C)CCOP(=O)([O-])[O-]
- Dimannosyl-glucosaminyl-acylphosphatidylinositol (H3) (MNXM6251; biggM:m2gacpail_hs)
- Dolichyl phosphate D-mannose (MNXM2667; sabiorkM:6903), C31H55O9P, charge 0, SMILES CC(C)=CCC/C(C)=C/CC/C(C)=C/CC/C(C)=C\CCC(C)CCOP(=O)(O)O[C@@H]1O[C@H](CO)[C@@H](O)[C@H](O)[C@@H]1O
- G00146 (MNXM6329; keggG:G00146)

The same reaction in each source database:
- BiGG H2MTer_U (H2 mannosyltransferase, endoplasmic reticulum): H+ + 0.1 Dolichol phosphate, human uterine homolog + Dimannosyl-glucosaminyl-acylphosphatidylinositol (H3) = 0.1 Dolichyl phosphate D-mannose, human uterine homolog + Mannosyl-glucosaminyl-acylphosphatidylinositiol (H2)
